Osmoregulated periplasmic glucan (OPG) biosynthesis in Pseudomonas syringae pv. syringae

Class: Glycan metabolism

Member: Glucans biosynthesis protein G, gene opgG, UniProt P20400
  Location: Periplasm
  Function: Involved in the biosynthesis of osmoregulated periplasmic glucans (OPGs).
Member: Glucans biosynthesis glucosyltransferase H, gene opgH, UniProt P20401, EC 2.4.1.-
  Location: Cell inner membrane; Multi-pass membrane protein
  Function: Involved in the biosynthesis of osmoregulated periplasmic glucans (OPGs).
  Function: Pathogenicity factor. Required for both the expression of disease symptoms on host plants and the development of the hypersensitive reaction on non-host plants.
